Global Metabolites Reprogramming Induced by Spermine Contributing to Salt Tolerance in Creeping Bentgrass
Global Metabolites Reprogramming Induced by Spermine Contributing to Salt Tolerance in Creeping Bentgrass. Zhou Li, et al. Int J Mol Sci. 2022 May;23(9):4472. PMC9104555, F10

Pathway enrichment analysis of identified metabolites in leaves of creeping bentgrass in response to exogenous application of spermine under normal condition and salt stress.
